Wollbold2014 - Effects of reactive oxygen species

This model is described in the article:

Wollbold J, Jaster R, Müller S, Rateitschak K, Wolkenhauer O.
BMC Syst Biol 2014 Sep; 8(1): 101

Abstract:

BackgroundRecent findings suggest that in pancreatic acinar cells stimulated with bile acid, a pro-apoptotic effect of reactive oxygen species (ROS) dominates their effect on necrosis and spreading of inflammation. The first effect presumably occurs via cytochrome C release from the inner mitochondrial membrane. A pro-necrotic effect ¿ similar to the one of Ca2+ ¿ can be strong opening of mitochondrial pores leading to breakdown of the membrane potential, ATP depletion, sustained Ca2+ increase and premature activation of digestive enzymes. To explain published data and to understand ROS effects during the onset of acute pancreatitis, a model using multi-valued logic is constructed. Formal concept analysis (FCA) is used to validate the model against data as well as to analyze and visualize rules that capture the dynamics.ResultsSimulations for two different levels of bile stimulation and for inhibition or addition of antioxidants reproduce the qualitative behaviour shown in the experiments. Based on reported differences of ROS production and of ROS induced pore opening, the model predicts a more uniform apoptosis/necrosis ratio for higher and lower bile stimulation in liver cells than in pancreatic acinar cells. FCA confirms that essential dynamical features of the data are captured by the model. For instance, high necrosis always occurs together with at least a medium level of apoptosis. At the same time, FCA helps to reveal subtle differences between data and simulations. The FCA visualization underlines the protective role of ROS against necrosis.ConclusionsThe analysis of the model demonstrates how ROS and decreased antioxidant levels contribute to apoptosis. Studying the induction of necrosis via a sustained Ca2+ increase, we implemented the commonly accepted hypothesis of ATP depletion after strong bile stimulation. Using an alternative model, we demonstrate that this process is not necessary to generate the dynamics of the measured variables. Opening of plasma membrane channels could also lead to a prolonged increase of Ca2+ and to necrosis. Finally, the analysis of the model suggests a direct experimental testing for the model-based hypothesis of a self-enhancing cycle of cytochrome C release and ROS production by interruption of the mitochondrial electron transport chain.

To the extent possible under law, all copyright and related or neighbouring rights to this encoded model have been dedicated to the public domain worldwide. Please refer to CC0 Public Domain Dedication for more information.
Publication: Anti-inflammatory effects of reactive oxygen species - a multi-valued logical model validated by formal concept analysis. | Wollbold J, Jaster R, Müller S, Rateitschak K, Wolkenhauer O. | BMC Syst Biol 2014; 8: 101 , 0/ 2014 , Volume 8 , pages: 101 , PubMed ID: 25315877 | BACKGROUND: Recent findings suggest that in pancreatic acinar cells stimulated with bile acid, a pro-apoptotic effect of reactive oxygen species (ROS) dominates their effect on necrosis and spreading of inflammation. The first effect presumably occurs via cytochrome C release from the inner mitochondrial membrane. A pro-necrotic effect - similar to the one of Ca2+ - can be strong opening of mitochondrial pores leading to breakdown of the membrane potential, ATP depletion, sustained Ca2+ increase and premature activation of digestive enzymes. To explain published data and to understand ROS effects during the onset of acute pancreatitis, a model using multi-valued logic is constructed. Formal concept analysis (FCA) is used to validate the model against data as well as to analyze and visualize rules that capture the dynamics. RESULTS: Simulations for two different levels of bile stimulation and for inhibition or addition of antioxidants reproduce the qualitative behaviour shown in the experiments. Based on reported differences of ROS production and of ROS induced pore opening, the model predicts a more uniform apoptosis/necrosis ratio for higher and lower bile stimulation in liver cells than in pancreatic acinar cells. FCA confirms that essential dynamical features of the data are captured by the model. For instance, high necrosis always occurs together with at least a medium level of apoptosis. At the same time, FCA helps to reveal subtle differences between data and simulations. The FCA visualization underlines the protective role of ROS against necrosis. CONCLUSIONS: The analysis of the model demonstrates how ROS and decreased antioxidant levels contribute to apoptosis. Studying the induction of necrosis via a sustained Ca2+ increase, we implemented the commonly accepted hypothesis of ATP depletion after strong bile stimulation. Using an alternative model, we demonstrate that this process is not necessary to generate the dynamics of the measured variables. Opening of plasma membrane channels could also lead to a prolonged increase of Ca2+ and to necrosis. Finally, the analysis of the model suggests a direct experimental testing for the model-based hypothesis of a self-enhancing cycle of cytochrome C release and ROS production by interruption of the mitochondrial electron transport chain.

Format: SBML (L3V1)

Annotations: is; BioModels Database MODEL1407230001; hasTaxon; Taxonomy Homo sapiens; isVersionOf; Gene Ontology necrotic cell death; Human Disease Ontology acute pancreatitis; occursIn; Brenda Tissue Ontology pancreatic acinar cell

This describes Wollbold2014 - Effects of reactive oxygen species (BioModels MODEL1407230001).